Overview of the complement cascade and principal complement targeting molecules
Complement and Complement Targeting Therapies in Glomerular Diseases. Sofia Andrighetto, et al. Int J Mol Sci. 2019 Dec;20(24):6336. PMC6940904, F1

Overview of the complement cascade and principal complement targeting molecules. Three pathways can initiate complement cascade: (1) The classical, (2) the mannose-binding lectin (MBL), and (3) the alternative pathway. They all converge on C3 convertases formation which continuously cleave C3; after they are activated, the C3 convertase from alternative pathway dominates within an amplification loop that sustains the production of C3b (circular arrow). The three C3 convertases associate with an additional C3b to form the C5 convertases, which cleave C5 into C5a + C5b. C5b fragments recruits C6, C7, C8, and multiple C9 molecules to generate the terminal membrane attack complex (MAC); MAC inserts pores into cell membranes to induce cell lysis or activation. Anaphilotoxins C3a and C5a through their G protein-coupled receptors C3aR and C5aR, respectively, can promote signaling, inflammation, chemotaxis of leukocytes, vasodilation, cytokine and chemokine release, and activation of adaptive immunity. Dotted black arrows: inhibitor function of a complement effector on its target. Red arrows emerging from balloons: inhibitor function of anti complement drug on its target (bold drugs’ names are the FDA approved ones). Full arrow: consequential interaction between complement fractions leads to the subsequent cascade step. Full bold arrow: final convergence of the three complement pathways on same final target. MBL: Mannose binding lectin; MASP: Mannose-binding lectin-associated serine protease; C4BP: C4 binding protein; C1-INH: C1 inhibitor; DAF: Decay accelerating factor; CR1: Surface complement receptor 1; MCP: Membrane cofactor protein; CD59: Protectin; fD: Factor D; fB: Factor B; fI: Factor I; fH: Factor H. Red balloons highlights complement target drugs’ points of action (see ).

Automatic matches of the figure's words to Homo sapiens gene names (unchecked): C3, FH, C4B, MBP, C5, CR1, CD59, C7, C6, C9
